Curated chemical-gene interactions, Comparative Toxicogenomics Database
Organism: Rattus norvegicus

The compound results in increased expression of mRNA:
- Aqp9, Atp6v0d2, Pacsin3, Prdx1, Tex101 (PMID 17654243)
- Cyp1a2, Cyp2b1, Cyp2b2, Cyp2e1, Ephx1 (PMID 16418063)
- Gck (PMID 28678435)

The compound results in increased expression of protein:
- Cyp1a2, Cyp2b1, Cyp2b2, Cyp2e1 (PMID 16418063)
- Cyp3a2 (PMID 18202523)

The compound results in decreased expression of mRNA:
- Clu (PMID 17654243)
- Cyp2c11 (PMID 16418063)
- Slc2a2 (PMID 28678435)

The compound results in increased activity of protein:
- Casp8, Casp9 (PMID 17420221)

The compound affects the expression of mRNA:
- Glud1 (PMID 28678435)

Interactions in context:
- gadolinium chloride inhibits the reaction [the compound results in increased expression of CYP1A2 protein] (PMID 18202523)
- gadolinium chloride inhibits the reaction [the compound results in increased expression of CYP2B1 mRNA] (PMID 18202523)
- gadolinium chloride inhibits the reaction [the compound results in increased expression of CYP2B1 protein] (PMID 18202523)
- gadolinium chloride inhibits the reaction [the compound results in increased expression of CYP2B2 mRNA] (PMID 18202523)
- gadolinium chloride inhibits the reaction [the compound results in increased expression of CYP2B2 protein] (PMID 18202523)
- CYP2E1 protein results in increased oxidation of the compound (PMID 26463279)
- gadolinium chloride inhibits the reaction [the compound results in increased expression of CYP2E1 mRNA] (PMID 18202523)
- gadolinium chloride inhibits the reaction [the compound results in increased expression of CYP2E1 protein] (PMID 18202523)
- gadolinium chloride inhibits the reaction [the compound results in increased expression of CYP3A2 mRNA] (PMID 18202523)
- gadolinium chloride inhibits the reaction [the compound results in increased expression of CYP3A2 protein] (PMID 18202523)

Effects on cell and tissue processes:
- the compound results in increased glucose-6-phosphatase activity, in Liver (PMID 28678435)
- the compound results in decreased glycogen phosphorylase activity, in Liver (PMID 28678435)
- the compound results in increased lipid catabolic process, in Liver (PMID 28678435)
- the compound affects nucleus organization, in Saccule and Utricle, Cells, Cultured, Cell Nucleus (PMID 33722544)
- the compound results in decreased phosphoenolpyruvate carboxykinase activity, in Liver (PMID 28678435)
- the compound affects potassium ion homeostasis, in Saccule and Utricle, Cells, Cultured (PMID 33722544)
- [the compound affects potassium ion homeostasis] which results in decreased abundance of Potassium, in Saccule and Utricle, Cells, Cultured (PMID 33722544)
- the compound affects potassium ion transport, in Saccule and Utricle (PMID 32540163)
- the compound results in increased protein oxidation, in Plasma (PMID 28678435)
- the compound results in increased reactive oxygen species biosynthetic process, in Liver (PMID 28678435)
- the compound results in increased superoxide dismutase activity, in Plasma (PMID 28678435)
- the compound results in increased vacuole organization, in Saccule and Utricle, Cells, Cultured, Epithelial Cells, Cytoplasm (PMID 33722544)

Compound: Styrene (MeSH D020058)
